P2X7 Receptor and Purinergic Signaling: Orchestrating Mitochondrial Dysfunction in Neurodegenerative Diseases
P2X7 Receptor and Purinergic Signaling: Orchestrating Mitochondrial Dysfunction in Neurodegenerative Diseases. Alexsandra S. Zelentsova, et al. eNeuro. 2022 Nov-Dec;9(6):ENEURO.0092-22.2022. PMC9665882, F3

Role of P2X7 receptor in the functional activity of neurons. Toxic function: P2X7 triggers an intracellular signaling pathway for the activation of free radical oxidation processes and the accumulation of ROS, as a result, mitochondria are actively involved in the process of ROS production. ROS via AMPK signaling pathway can trigger mitophagy, thereby controlling the presence of defective mitochondria in the neuron removing them and ensuring cell viability. However, with excessive accumulation of ROS and a decrease in the activity of the antioxidant systems of the cell, the correct functioning of the PARKIN protein is blocked, which leads to inhibition of the mitophagy process. Misfolding of proteins, defective mitochondria accumulate in the cell. One of the defective proteins is α-synuclein that in turn has binding sites for the P2X7 receptor stimulating it and thereby increasing the Ca2+ concentration in the cell. An elevated level of Ca2+ blocks AMPK activity, after which the death of neurons can follow the path of necrosis. Cytoprotective function: P2X7 triggers mitophagy throught the Ca2+ increases which activation AMPK signaling pathway. It eliminates defective mitochondria thereby contributing to the survival of neuroglia and maintaining its viability in conditions of short-term stimulation. P2X7, localized on the outer mitochondrial membrane, captures the concentration of ATP in the cell and, with a decrease in its production, enhances the work of Complex I (NADH-DH) of the electron transport chain, as a result of which oxidative phosphorylation is stimulated and ATP production in the cell increases. Figure Contributions: Alexei V. Deykin described the cytoprotective function of P2X7 through activating AMPK-signaling pathway. Vladislav O. Soldatov performed the cytoprotective function by activation Complex I of ETC. Marina Y. Skorkina described the toxic function through ROS. Plamena R. Angelova developed the toxic function through Ca2+ overload.

Automatic matches of the figure's words to Homo sapiens gene names (unchecked): PRKAA1, PRKAA2, PRKAB1, PRKAB2, PRKAG1, PRKAG2, PRKAG3, P2RX7, ATP8A2, CYBA, CYBB, DUOX1, DUOX2, NCF1, NCF2, NCF4, NOX1, NOX3, NOX4, NOX5, RAC1
